MNXR203529: reaction in the MetaNetX namespace

Reaction: (S)-3-chloro-1-phenyl-1-propanol (MNXM1411980) + NADP(+) (MNXM5) = 3-chloro-1-phenyl-1-propanone (MNXM148644) + H(+) (MNXM1) + NADPH (MNXM738702)
Mass and charge balanced.
Compounds:
- (S)-3-chloro-1-phenyl-1-propanol (MNXM1411980; chebi:232114), C9H11ClO, charge 0, SMILES O[C@@H](CCCl)C1=CC=CC=C1
- NADP(+) (MNXM5; chebi:58349), C21H25N7O17P3, charge -3, SMILES NC(=O)C1=CC=C[N+]([C@@H]2O[C@H](COP(=O)([O-])OP(=O)([O-])OC[C@H]3O[C@@H](N4C=NC5=C4N=CN=C5N)[C@H](OP(=O)([O-])[O-])[C@@H]3O)[C@@H](O)[C@H]2O)=C1
- 3-chloro-1-phenyl-1-propanone (MNXM148644; chebi:232113), C9H9ClO, charge 0, SMILES O=C(CCCl)C1=CC=CC=C1
- H(+) (MNXM1; mnx:PROTON), H, charge 1, SMILES [H+]
- NADPH (MNXM738702; chebi:57783), C21H26N7O17P3, charge -4, SMILES NC(=O)C1=CN([C@@H]2O[C@H](COP(=O)([O-])OP(=O)([O-])OC[C@H]3O[C@@H](N4C=NC5=C4N=CN=C5N)[C@H](OP(=O)([O-])[O-])[C@@H]3O)[C@@H](O)[C@H]2O)C=CC1

The same reaction in each source database:
- Rhea 82231: (S)-3-chloro-1-phenyl-1-propanol + NADP(+) = 3-chloro-1-phenyl-1-propanone + NADPH + H(+)
